EFR3B (Homo sapiens): relations recorded in Comparative Toxicogenomics Database
Gene-to-gene relations here were derived automatically, often by joining two papers through a shared chemical. They need not mean that one gene acts on the other.

EFR3B has its expression controlled by EGF [PMID 24758408]; NOG [PMID 27188386]; TGFB1 [PMID 30165855].
EFR3B is affected by (-)-epigallocatechin 3-gallate [PMID 22079256]; 17beta-estradiol [PMID 24758408, 30165855, 31614463]; 5-aza-2'-deoxycytidine [PMID 23300844]; Aflatoxin B2 alpha [PMID 30157460]; FR900359 [PMID 37730182]; Lactic Acid [PMID 30851411]; N(alpha)-methyl-L-tryptophan [PMID 31054353]; S-(1,2-dichlorovinyl)-L-cysteine [PMID 35811015]; aflatoxin B1 [PMID 21641981, 27153756, 30157460]; amphotericin B [PMID 28534445]; benzo[a]pyrene [PMID 20064835, 21871943, 26238291, 27901495, 30157460, 32417428]; benzo[a]pyrene diol epoxide I [PMID 26238291]; benzo[e]pyrene [PMID 30157460]; birabresib [PMID 35486664]; bis(2-ethylhexyl) phthalate [PMID 31163220]; butanal [PMID 26079696]; cisplatin [PMID 23300844]; dorsomorphin [PMID 27188386]; lead(0) [PMID 28903495]; lipopolysaccharide [PMID 35811015]; methapyrilene [PMID 30157460]; paracetamol [PMID 26497421, 33387578]; perfluorohexanesulfonic acid [PMID 25812627]; perfluorononanoic acid [PMID 25812627]; perfluorooctanoic acid [PMID 25812627].
EFR3B is affected by phenylmercury acetate [PMID 26272509, 27188386]; potassium chromate [PMID 22079256]; propanal [PMID 26079696]; silicon dioxide [PMID 25895662]; sodium arsenite [PMID 34032870]; sulforaphane [PMID 31838189]; titanium dioxide [PMID 34973136]; trichostatin A [PMID 24935251]; urethane [PMID 28818685]; valproic acid [PMID 23179753, 24935251, 26272509, 27188386]; vorinostat [PMID 27188386].